# Mitochondrial iron-sulfur assembly components
Organism: Homo sapiens
Source: HGNC, mainclass

Members (12):
BOLA3, FDXR, FXN, GLRX5, IBA57, ISCA1, ISCA2, ISCU, LYRM4, NFS1, NFU1, NUBPL